Ortholog: 30S ribosomal protein 2
KEGG ortholog K28431
Symbol: PSRP2

## Pathways
* Ribosome (map03010)

## Functional classification
* KEGG Orthology (KO) > Brite Hierarchies > Protein families: genetic information processing > Ribosome
* Ribosome > Ribosomal proteins > Mitochondria/ Chloroplast > Small subunit
* Ribosomal proteins [br01610.html] > Ribosomal proteins in prokaryotes and eukaryotes

## Genes in model organisms
* Arabidopsis thaliana (thale cress): PSRP2
* Oryza sativa japonica (Japanese rice): P0651G05.3

## References
* Xu T et al. Functional characterization of a plastid-specific ribosomal protein PSRP2 in Arabidopsis thaliana under abiotic stress conditions. Plant Physiol Biochem 73:405-11 (2013) PMID:24220572
